(S)-3-Hydroxy-butanoyl-CoA = Crotonoyl-CoA + H2O ( Lysine degradation )

Organism: Homo sapiens
Source: INOH (Pathway Commons 12) MI0021683

Steps:

Step 1. Lyase process
(S)-3-Hydroxy-butanoyl-CoA <=> Crotonoyl-CoA + H2O
Location: cell
Catalyst: EHHADH | ECHS1 | HADHA
Follows, from another pathway: NAD+ + (S)-3-Hydroxy-butanoyl-CoA = NADH + Acetoacetyl-CoA ( Lysine degradation )

Participating genes (3): ECHS1, EHHADH, HADHA